# WDR5
Organism: Homo sapiens

Complexes listed under this subunit:
PTEN, WDR5 [PDB; PDB:8x3s]
SUMO1P1, WDR5 [PDB; PDB:6iam]
HMT: KMT2D, WDR5, ASH2L [SIGNOR]
PDPK1 x2, WDR5 x2 [PDB; PDB:6wjq]
WDR5, KMT2A, RBBP5 [PDB; PDB:3p4f]
WDR5 x2, KANSL1 x2 [PDB; PDB:4cy1]
WDR5, KANSL1, KANSL2 [PDB; PDB:4cy2]
WDR5, KMT2C [PDB; PDB:3uvl, PDB:4ery]
MYC x2, WDR5 x2 [PDB; PDB:8q1n, PDB:4y7r]
KMT2D x3, WDR5 x3 [PDB; PDB:3uvk, PDB:4erq]
WDR5 x3, KMT2B x3 [PDB; PDB:4erz, PDB:3uvm]
SETD1A x2, WDR5 x2 [PDB; PDB:3uvn, PDB:4ewr]
Set1-Ash2 HMT complex: SETD1A, WDR5, ASH2L [SIGNOR]
WDR5 x2, KMT2A x2 [PDB; PDB:3eg6, PDB:4esg, PDB:3emh]
KIF2A x2, WDR5 x2 [PDB; PDB:9kd5, PDB:9jwv, PDB:9j20]
WDR5 x2, SETD1B x2 [PDB; PDB:4es0, PDB:8wxv, PDB:3uvo]
MLL1 core complex: WDR5, KMT2A, RBBP5, ASH2L [CORUM; PMID 22665483]
WDR5, DCAF1 [PDB; PDB:9b9t, PDB:9b9h, PDB:9b9w, PDB:9ba2, PDB:9dlw]
Pax7-HMT complex: PAX7, WDR5, ASH2L, KMT2B [Compleat; PMID 18066051]
MLL/SET subcomplex: SETD1A, WDR5, RBBP5, DPY30, ASH2L, SETD1B [SIGNOR]
MLL2 complex: KMT2D, SETD1A, WDR5, RBBP5, DPY30, ASH2L, SETD1B [SIGNOR]
MLL1 complex: SETD1A, WDR5, KMT2A, RBBP5, DPY30, ASH2L, SETD1B [SIGNOR]
MLL3 complex: SETD1A, WDR5, RBBP5, KMT2C, DPY30, ASH2L, SETD1B [SIGNOR]
WRA complex (WDR5, RBBP5, ASH2L): WDR5, RBBP5, ASH2L [CORUM; PMID 21106533]
NIF1-ASH2L-RBBP5-WDR5 complex: WDR5, RBBP5, ZNF335, ASH2L [CORUM; PMID 19131338]
ASH2L-KDM6B-KDM6B-WDR5 complex: KDM6B, WDR5, RBBP5, ASH2L [CORUM; PMID 17825402]
Set1B complex: WDR5, RBBP5, WDR82, CCNY, ASH2L, SETD1B [Compleat; PMID 17355966]
MLL/HCF: MEN1, HCFC1, WDR5, KMT2A, RBBP5, ASH2L, HCFC2 [Compleat; PMID 15199122]
Set1A complex: SETD1A, WDR5, RBBP5, WDR82, CCNY, ASH2L [Compleat; PMID 17355966]
PAX7/MLL1 complex: SETD1A, PAX7, WDR5, KMT2A, RBBP5, DPY30, ASH2L, SETD1B [SIGNOR]
PAX7/MLL2 complex: KMT2D, SETD1A, PAX7, WDR5, RBBP5, DPY30, ASH2L, SETD1B [SIGNOR]
NSL: HCFC1, WDR5, MCRS1, NSL1, PHF20, KAT8, KANSL2, KANSL3 [Compleat; PMID 20018852]
MLL3/4-COMPASS: KDM6A, WDR5, NCOA6, RBBP5, PAXIP1, KMT2C, DPY30, ASH2L, KMT2B [SPIKE]
menin HMTase: MEN1, KMT2D, POLR2B, WDR5, RBBP5, DPY30, ASH2L [Compleat; PMID 14992727]
MLL1 complex: MEN1, OGT, HCFC1, WDR5, KMT2A, RBBP5, DPY30, ASH2L [CORUM; PMID 23508102]
Set1B complex: WDR5, RBBP5, WDR82, CXXC1, ASH2L, SETD1B [CORUM, Compleat; PMID 17355966]
WDR5-ASH2L-RBBP5-MLL2 complex: KMT2D, WDR5, RBBP5, ASH2L [CORUM, Compleat; PMID 15960974]
MLL1/2-COMPASS: MEN1, KMT2D, HCFC1, WDR5, KMT2A, RBBP5, WDR82, DPY30, ASH2L, HCFC2 [SPIKE]
WDR5 x2 [PDB; PDB:5sxm, PDB:6u6w, PDB:6uif, PDB:8t5i, PDB:2g99, PDB:8wxr, PDB:8wxx, PDB:6u8b]
ASCOM: KMT2D, TUBB, WDR5, NCOA6, RBBP5, TUBA1A, KMT2C, ASH2L [Compleat; PMID 12482968, 17021013]
VHL, WDR5, ELOC, ELOB [PDB; PDB:7jtp, PDB:7q2j, PDB:8bb4, PDB:8bb3, PDB:7jto, PDB:8bb5, PDB:8bb2]
MLL-HCF complex: MEN1, SERPIND1, HCFC1, WDR5, KMT2A, RBBP5, ASH2L [CORUM, Compleat; PMID 15199122]
Set1A complex: SETD1A, WDR5, RBBP5, WDR82, CXXC1, ASH2L [CORUM, Compleat; PMID 16253997, 17355966]
MLL2 complex: MEN1, KMT2D, OGT, PSIP1, HCFC1, WDR5, RBBP5, DPY30, ASH2L, HCFC2 [CORUM; PMID 23508102]
Set1A complex: SETD1A, OGT, HCFC1, WDR5, RBBP5, WDR82, DPY30, CXXC1, ASH2L, HCFC2 [CORUM; PMID 23508102]
MWRAD complex (MLL1, WDR5, RBBP5, ASH2L, DPY30): WDR5, KMT2A, RBBP5, DPY30, ASH2L [CORUM; PMID 21106533]
PTIP.com: KMT2D, KDM6A, WDR5, NCOA6, RBBP5, PAXIP1, KMT2C, PAGR1, DPY30, ASH2L [Compleat; PMID 17500065]
ALR: KMT2D, KDM6A, TUBB, MATR3, WDR5, NCOA6, PAXIP1, TUBA1A, PAGR1, DPY30, ASH2L [Compleat; PMID 17178841]
MOF complex: KMT2D, SETD1A, TAF1, TAF6, WDR5, KMT2A, RBBP5, TAF9, RNF2, KAT8 [CORUM, Compleat; PMID 15960975]
WRAD  complex (WDR5, RBBP5, ASH2L, DPY30): WDR5, RBBP5, DPY30, ASH2L [CORUM, Compleat; PMID 21106533, 16892064]
Set1B complex: OGT, HCFC1, WDR5, RBBP5, WDR82, BOD1L1, BOD1, DPY30, CXXC1, ASH2L, SETD1B, HCFC2 [CORUM; PMID 23508102]
PTIP-HMT complex: KDM6A, WDR5, NCOA6, RBBP5, PAXIP1, KMT2C, PAGR1, DPY30, ASH2L, KMT2B [CORUM, Compleat; PMID 17500065]
Set1C/COMPASS complex: SETD1A, HCFC1, WDR5, RBBP5, WDR82, DPY30, CXXC1, ASH2L, SETD1B [Compleat; PMID 17998332, 18838538]
Menin-associated histone methyltransferase complex: MEN1, POLR2B, WDR5, RBBP5, DPY30, ASH2L, KMT2B [CORUM, Compleat; PMID 14992727]
UTX-MLL2/3 complex: KMT2D, KDM6A, WDR5, NCOA6, RBBP5, PPP6R3, PAXIP1, N4BP2, PROSER1, KMT2C, ASH2L, ZNF281 [CORUM, Compleat; PMID 17761849]
COMPASS complex: SETD1A, NME5, WDR5, KMT2A, RBBP5, EZH2, WDR82, KDM7A, WDR5B, EZH1, DIDO1, DPY30, CXXC1, ASH2L, SETD1B [Compleat; PMID 11742990]
ATAC complex, YEATS2-linked: MAP3K7, TADA2A, TADA3, WDR5, DR1, UBAP2L, ZZZ3, KAT2A, SGF29, KAT14, POLE4, POLE3, MBIP, YEATS2 [CORUM; PMID 18838386]
Ada2/Gcn5/Ada3 transcription activator complex: MAP3K7, TADA3, HCFC1, WDR5, DR1, UBAP2L, KAT2A, KAT2B, SGF29, KAT14, POLE4, POLE3, MBIP, YEATS2 [Compleat; PMID 18838386]
histone acetyltransferase complex: OGT, KAT7, HCFC1, WDR5, EP300, JADE1, KANSL1, JADE3, CREBBP, MCRS1, PHF20, KAT8, KANSL2, JADE2, KANSL3, ING4 [Compleat; PMID 16387653]
PCAF-containing ATAC complex: TADA2A, TADA3, WDR5, DR1, ZZZ3, KAT2B, SGF29, KAT14, MBIP, YEATS2 [ComplexPortal; PMID 19936620, 22055187, 26468280, 19103755, 14755292, 18838386, 20562830]
ATAC complex, GCN5-linked: TADA2A, TADA3, WDR5, DR1, ZZZ3, KAT2A, SGF29, KAT14, MBIP, YEATS2 [CORUM, ComplexPortal; PMID 19936620, 22055187, 26468280, 19103755, 14755292, 18838386, 20562830]
NSL histone acetyltransferase: OGT, HCFC1, WDR5, KANSL1, MCRS1, PHF20, KAT8, KANSL2, KANSL3 [CORUM, ComplexPortal, SIGNOR; PMID 25971333, 24244196, 14755292, 24788516, 20018852; PDB:4cy2, PDB:4cy1]
MLL3 complex: KDM6A, WDR5, NCOA6, RBBP5, PAXIP1, KMT2C, PAGR1, DPY30, ASH2L [CORUM, ComplexPortal; PMID 23508102, 17500065, 31804488, 26886794, 14755292, 22266653, 25998713; PDB:4RIQ, PDB:3uvl, PDB:4ery]
MLL4 complex: KMT2D, KDM6A, WDR5, NCOA6, RBBP5, PAXIP1, PAGR1, DPY30, ASH2L [CORUM, ComplexPortal; PMID 23508102, 17500065, 31804488, 26886794, 14755292, 22266653, 25998713; PDB:3uvk, PDB:4erq, PDB:4RIQ]
histone methyltransferase complex: MEN1, KMT2D, SETD1A, CBX5, WDR5, KMT2A, RBBP5, WDR82, PAXIP1, KMT2C, JARID2, DPY30, CXXC1, ASH2L, HDAC9, KMT2B, SETD1B [Compleat; PMID 17500065, 14992727, 17355966, 17925232, 19556245]
Histone-lysine N-methyltransferase complex, KMT2A variant: MEN1, HCFC1, WDR5, KMT2A, RBBP5, DPY30, ASH2L, HCFC2 [ComplexPortal; PMID 23508102, 31804488, 26886794, 14755292, 25998713; PDB:4RIQ, PDB:5F6L, PDB:3EMH, PDB:3U85]
MLL1 complex: TAF4, E2F6, TAF1, TAF6, HCFC1, MAX, WDR5, KMT2A, RBBP5, TAF7, TAF9, INO80C, KANSL1, MGA, BACC1, PELP1, PRPF31, MCRS1, RNF2, PHF20, SENP3, KAT8, CHD8, TEX10, ASH2L, RUVBL2, RUVBL1, LAS1L [Compleat; PMID 15960975]
HT_DM_Cluster11: PHF20L1, TADA2A, TADA3, MOCS2, HCFC1, WDR5, DR1, REEP3, TADA2B, WDR5B, ZZZ3, KAT2A, KAT2B, SGF29, MCRS1, REEP2, PHF20, REEP4, KAT14, REEP1, POLE4, POLE3, CHRAC1, MBIP, KANSL3, YEATS2, HCFC2 [Compleat; PMID 22036573]
Histone-lysine N-methyltransferase complex, KMT2B variant: MEN1, HCFC1, WDR5, RBBP5, DPY30, ASH2L, KMT2B, HCFC2 [ComplexPortal; PMID 23508102, 31804488, 26886794, 14755292, 22266653, 25998713; PDB:3uvm, PDB:4RIQ, PDB:7bre, PDB:4erz]
Histone-lysine N-methyltransferase complex, SET1A variant: SETD1A, HCFC1, WDR5, RBBP5, WDR82, DPY30, CXXC1, ASH2L, HCFC2 [ComplexPortal; PMID 23508102, 12670868, 31804488, 26886794, 14755292, 22266653, 25998713; PDB:3uvn, PDB:4RIQ, PDB:4ewr]
Histone-lysine N-methyltransferase complex, SET1B variant: HCFC1, WDR5, RBBP5, WDR82, BOD1L1, BOD1, DPY30, CXXC1, ASH2L, SETD1B, HCFC2 [ComplexPortal; PMID 23508102, 12670868, 31804488, 26886794, 14755292, 22266653, 25998713; PDB:3uvo, PDB:4RIQ, PDB:4es0]